Organism: Pseudomonas aeruginosa PAO1
Location: Cytoplasmic
General function: biosynthetic process, regulation of transcription, DNA-templated
Specific function: sequence-specific DNA binding transcription factor activity, pyridoxal phosphate binding, catalytic activity

Gene Ontology
Function: sequence-specific DNA binding transcription factor activity; pyridoxal phosphate binding; catalytic activity
Process: biosynthetic process; regulation of transcription, DNA-templated

Protein: probable transcriptional regulator (PA2032); also called yjiR